Organism: Saccharomyces cerevisiae (strain ATCC 204508 / S288c) (Baker's yeast)

Member: NEDD8-activating enzyme E1 catalytic subunit, gene UBA3 (YPR066W), UniProt Q99344, EC 6.2.1.64
  ATP + [NEDD8 protein] + [E1 NEDD8-activating enzyme]-L-cysteine = AMP + diphosphate + [E1 NEDD8-activating enzyme]-S-[NEDD8 protein]-yl-L-cysteine.
  Function: Catalytic subunit of the dimeric UBA3-ULA1 E1 enzyme. E1 activates NEDD8/RUB1 by first adenylating its C-terminal glycine residue with ATP, thereafter linking this residue to the side chain of the catalytic cysteine, yielding a NEDD8-UBA3 thioester and free AMP. E1 finally transfers NEDD8 to the catalytic cysteine of UBC12.
Member: NEDD8-conjugating enzyme UBC12, gene UBC12 (YLR306W), UniProt P52491, EC 2.3.2.34
  [E1 NEDD8-activating enzyme]-S-[NEDD8 protein]-yl-L-cysteine + [E2 NEDD8-conjugating enzyme]-L-cysteine = [E1 NEDD8-activating enzyme]-L-cysteine + [E2 NEDD8-conjugating enzyme]-S-[NEDD8-protein]-yl-L-cysteine.
  Function: Accepts the ubiquitin-like protein NEDD8/RUB1 from the UBA3-ULA1 E1 complex and catalyzes its covalent attachment to other proteins. The major substrate is CDC53/Cullin.
Member: NEDD8-activating enzyme E1 regulatory subunit, gene ULA1 (YPL003W), UniProt Q12059
  Function: Regulatory subunit of the dimeric UBA3-ULA1 E1 enzyme. E1 activates NEDD8/RUB1 by first adenylating its C-terminal glycine residue with ATP, thereafter linking this residue to the side chain of the catalytic cysteine, yielding a NEDD8-UBA3 thioester and free AMP. E1 finally transfers NEDD8 to the catalytic cysteine of UBC12.

Pathway: protein neddylation (protein modification) in Saccharomyces cerevisiae (strain ATCC 204508 / S288c) (Baker's yeast).
